MNXR103656: RE2346

Reaction: 4-Hydroperoxy-2-nonenal = (E)-4-oxonon-2-enal + H2O
Mass and charge balanced.
Compounds:
- 4-Hydroperoxy-2-nonenal (MNXM14753; chebi:171939), C9H16O3, charge 0, SMILES CCCCCC(/C=C/C=O)OO
- (E)-4-oxonon-2-enal (MNXM7935; chebi:58972), C9H14O2, charge 0, SMILES CCCCCC(=O)/C=C/C=O
- H2O (WATER; mnx:WATER), H2O, charge 0, SMILES [H]O[H]

The same reaction in each source database:
- BiGG RE2346C (RE2346): H2O H2O + 4-oxo-2-nonenal = 4-hydroperoxy-2-nonenal
- VMH RE2346C: 4-hydroperoxy-2-nonenal => Water + 4-oxo-2-nonenal
